Organism: Homo sapiens
Source: Phospho.ELM

Substrates and sites (52):
- MAP3K5 (mitogen-activated protein kinase kinase kinase 5): S83 SSSATRGRGSSVGGGSRRTTV; PMID 11154276, 14500571
- PIKFYVE (phosphoinositide kinase, FYVE-type zinc finger containing): S307 GKSPARNRSASITNLSLDRSG; PMID 15546921
- HTT (huntingtin): S421 EESGGRSRSGSIVELIAGGGS; PMID 12062094, 14725621
- MAP3K8 (mitogen-activated protein kinase kinase kinase 8): S400 PPREDQPRCQSLDSALLERKR; PMID 12138205
- AR (androgen receptor): S213 GSSSGRAREASGAPTSSKDNY; S791 YSQCVRMRHLSQEFGWLQITP; PMID 11404460, 11156376
- GAB2 (GRB2 associated binding protein 2): S159 SQHLLRERKSSAPSHSSQPTL; PMID 11782427
- ADRB2 (adrenoceptor beta 2): S346 FQELLCLRRSSLKAYGNGYSS; PMID 11809767
- CHUK (component of inhibitor of nuclear factor kappa B kinase complex): T23 GPWEMRERLGTGGFGNVCLYQ; PMID 10485710
- PEA15 (proliferation and apoptosis adaptor protein 15): S116 KKYKDIIRQPSEEEIIKLAPP; PMID 12808093
- NOS3 (nitric oxide synthase 3): S615 QHKSYKIRFNSISCSDPLVSS; S1177 QEVTSRIRTQSFSLQERQLRG; S1179 VTSRIRTQSFSLQERQLRGAV; PMID 12171920, 10376603, 12446767, 12791703, 16043647, 12501214
- EP300 (EP300 lysine acetyltransferase): S1834 QAQMLRRRMASMQRTGVVGQQ; PMID 11116148
- XIAP (X-linked inhibitor of apoptosis): S87 DSAVGRHRKVSPNCRFINGFY; PMID 14645242
- IRAK1 (interleukin 1 receptor associated kinase 1): T100 LQLLRARDIITAWHPPAPLPS; PMID 11976320
- YWHAZ (tyrosine 3-monooxygenase/tryptophan 5-monooxygenase activation protein zeta): S58
- TSC2 (TSC complex subunit 2): S939 EKDSFRARSTSLNERPKSLRI; T1462 SPSGLRPRGYTISDSAPSRRG; PMID 12150915, 15342917
- PRKAR2B (protein kinase cAMP-dependent type II regulatory subunit beta): S114 PVINRFTRRASVCAEAYNPDE; PMID 7479855
- BRAF (B-Raf proto-oncogene, serine/threonine kinase): S365 NQFGQRDRSSSAPNVHINTIE; S429 SPGPQRERKSSSSSEDRNRMK; PMID 10869359, 11410590
- AKT1S1 (AKT1 substrate 1): T246 FGDLPRPRLNTSDFQKLKRKY; PMID 12524439, 17277771
- BAD (BCL2 associated agonist of cell death): S99 EPSPFRGRSRSAPPNLWAAQR; PMID 11020382
- FOXO4 (forkhead box O4): S197 SGKAPRRRAASMDSSSKLLRG; S262 MWTTFRPRSSSNASSVSTRLS; T451 ASAPIPKALGTPVLTPPTEAA; PMID 11313479, 11689711, 16272144
- CHEK1 (checkpoint kinase 1): S280 KKGAKRPRVTSGGVSESPSGF; PMID 12062056
- CASP9 (caspase 9): S196 DCEKLRRRFSSLHFMVEVKGD; PMID 9812896
- PTPN1 (protein tyrosine phosphatase non-receptor type 1): S50 NKNRNRYRDVSPFDHSRIKLH; PMID 11579209
- WNK1 (WNK lysine deficient protein kinase 1): T60 RTEEYRRRRHTMDKDSRGAAA; PMID 14611643
- BRCA1 (BRCA1 DNA repair associated): T509 TNKLKRKRRPTSGLHPEDFIK; PMID 10542266
- NR4A1 (nuclear receptor subfamily 4 group A member 1): S351 SLKGRRGRLPSKPKQPPDASP; PMID 11274386
- FOXO3 (forkhead box O3): T32 FEPQSRPRSCTWPLQRPELQA; S253 SGKAPRRRAVSMDNSNKYTKS; PMID 11154281
- PDCD4 (programmed cell death 4): S67 AKAKRRLRKNSSRDSGRGDSV; S457 CPSRGRKRFVSEGDGGRLKPE; PMID 16357133
- NCF1 (neutrophil cytosolic factor 1): S304 IKRGAPPRRSSIRNAHSIHQR; S328 RLSQDAYRRNSVRFLQQRRRQ; PMID 8626435, 7520867, 12734380
- ACAP1 (ArfGAP with coiled-coil, ankyrin repeat and PH domains 1): S554 PKPSIRPRPGSLRSKPEPPSE; PMID 16256741
- RAC1 (Rac family small GTPase 1): S71 QEDYDRLRPLSYPQTDVFLIC; PMID 10617634
- FOXO1 (forkhead box O1): T24 FEPLPRPRSCTWPLPRPEFSQ; S256 SGKSPRRRAASMDNNSKFAKS; S319 NWSTFRPRTSSNASTISGRLS; S322 TFRPRTSSNASTISGRLSPIM; S325 PRTSSNASTISGRLSPIMTEQ; PMID 10358014, 10358075, 11311120, 11980723
- MAP3K11 (mitogen-activated protein kinase kinase kinase 11): S674 PGGPGRERGESPTTPPTPTPA; PMID 12458207
- GSK3A (glycogen synthase kinase 3 alpha): S21 PGGSGRARTSSFAEPGGGGGG; PMID 11577096, 11563975, 11340086
- S1PR1 (sphingosine-1-phosphate receptor 1): T236 SLVRTRSRRLTFRKNISKASR; PMID 11583630
- TBC1D4 (TBC1 domain family member 4): T642 DSPQFRRRAHTFSHPPSSTKR; PMID 11994271, 17617058
- NUAK1 (NUAK family kinase 1): S600 ENRPARQRIRSCVSAENFLQI; PMID 12409306
- RAF1 (Raf-1 proto-oncogene, serine/threonine kinase): S259 GSLSQRQRSTSTPNVHMVSTT; PMID 10576742
- ATXN1 (ataxin 1): S776 KPAATRKRRWSAPESRKLEKS; PMID 12757707
- FANCA (FA complementation group A): S1149 LNACLRSRDPSLMVDFILAKC; PMID 11855836
- MDM2 (MDM2 proto-oncogene): S166 PSTSSRRRAISETEENSDELS; S186 SGERQRKRHKSDSISLSFDES; S188 ERQRKRHKSDSISLSFDESLA; PMID 11504915, 15169778, 15527798
- PFKFB2 (6-phosphofructo-2-kinase/fructose-2,6-biphosphatase 2): S466 NQTPVRMRRNSFTPLSSSNTI; S483 SNTIRRPRNYSVGSRPLKPLS; PMID 12853467
- YAP1 (Yes1 associated transcriptional regulator): S127 ALTPQHVRAHSSPASLQLGAV; PMID 12535517
- CDKN1A (cyclin dependent kinase inhibitor 1A): T145 GDSQGRKRRQTSMTDFYHSKR; S146 DSQGRKRRQTSMTDFYHSKRR; PMID 11756412, 16982699, 11463845
- GATA1 (GATA binding protein 1): S310 DGIQTRNRKASGKGKKKRGSS; PMID 16107690
- CDKN1B (cyclin dependent kinase inhibitor 1B): S10 MSNVRVSNGSPSLERMDARQ; T157 QCAGIRKRPATDDSSTQNKRA; PMID 16780593, 12244301, 12244302, 12244303
- MAP2K4 (mitogen-activated protein kinase kinase 4): S80 NPHIERLRTHSIESSGKLKIS; PMID 11707464
- MTOR (mechanistic target of rapamycin kinase): T2446 TKGNKRSRTRTDSYSAGQSVE; S2448 GNKRSRTRTDSYSAGQSVEIL; PMID 10910062, 10567225
- MST1R (macrophage stimulating 1 receptor): S1394 PGNVRRPRPLSEPPRPT; PMID 14505491
- AHNAK (AHNAK nucleoprotein): S2852 KSKKPRHRSNSFSDEREFSGP; PMID 11535620
- TERT (telomerase reverse transcriptase): S227 PAPGARRRGGSASRSLPLPKR; S824 CHHAVRIRGKSYVQCQGIPQG; PMID 10224060
- ZFP36L1 (ZFP36 like 1 zinc finger CCCH-type): S92 RDSRFRDRSFSEGGERLLPTQ; PMID 15538381

Kinase or kinase group: PKB group
